Reaction: a deoxyribonucleic acid (MNXM162317) + 3-methyladenine (MNXM6094) = DNA-with-Alkylated-Adenines (MNXM511578) + H2O (WATER)
Not balanced or not checked.
Compounds:
- a deoxyribonucleic acid (MNXM162317; metacycM:DNA-N), C10H14O14P3*4, charge -3, SMILES [*]OP(=O)([O-])OC[C@H]1O[C@@H]([*])C[C@@H]1OP(=O)([O-])OC[C@H]1O[C@@H]([*])C[C@@H]1OP(=O)([O-])O[*]
- 3-methyladenine (MNXM6094; chebi:38635), C6H7N5, charge 0, SMILES CN1C=NC(N)=C2N=CN=C21
- DNA-with-Alkylated-Adenines (MNXM511578; seedM:cpd26911), C10H11N5O9P2*3, charge -1, SMILES [*]OP(=O)([O-])OC[C@H]1O[C@@H](N2C=NC3=C2N([*])C=[NH+]C3=N)C[C@@H]1OP(=O)([O-])O[*]
- H2O (WATER; mnx:WATER), H2O, charge 0, SMILES [H]O[H]

The same reaction in each source database:
- ModelSEED: H2O + DNA-with-Alkylated-Adenines = 3-Methyladenine + DNA-N

Names: 3-methyladenine DNA glycosylase I; 3.2.2.20-RXN.c; DNA-3-methyladenine glycosidase I; DNA-3-methyladenine glycosylase I; alkylated-DNA glycohydrolase (releasing methyladenine and methylguanine); deoxyribonucleate 3-methyladenine glycosidase I
EC numbers: 3.2.2.20 (DNA-3-methyladenine glycosylase I)
Source identifiers: ModelSEED rxn18017
MetaNetX MNXR174397
